MNXR103731: RE2853

Reaction: 5 superoxide + 3 (4Z,7Z,10Z,13Z,16Z,19Z)-docosahexaenoate = 3 16-peroxy-docosahexaenoate + 4 H2O
Not balanced or not checked.
Compounds:
- superoxide (MNXM1107906; chebi:18421), O2, charge -1, SMILES [O][O-]
- (4Z,7Z,10Z,13Z,16Z,19Z)-docosahexaenoate (MNXM7161; chebi:77016), C22H31O2, charge -1, SMILES CC/C=C\C/C=C\C/C=C\C/C=C\C/C=C\C/C=C\CCC(=O)[O-]
- 16-peroxy-docosahexaenoate (MNXM164063; biggM:CE6438), C22H31O4, charge -1, SMILES CC/C=C/C=C/C(C/C=C/C/C=C/C/C=C/C/C=C/CCC(=O)[O-])OO
- H2O (WATER; mnx:WATER), H2O, charge 0, SMILES [H]O[H]

The same reaction in each source database:
- BiGG RE2853C (RE2853): 4 H2O H2O + 3 16-peroxy-docosahexaenoate = 5 H+ + 5 Superoxide anion + 3 Cervonic acid, C22:6 n-3
- VMH RE2853C: 5 h + 5 superoxide + 3 cervonic acid, C22:6 n-3 => 4 Water + 3 16-peroxy-docosahexaenoate
